Vacuolar trasnport in Komagataella phaffii GS115
Subsystem of OptFlux repository model iLC915, a genome-scale metabolic model of Komagataella phaffii GS115. It holds 2 reactions.

1. alpha,alpha-Trehalose vacuolar transport (r1422)
   alpha,alpha-Trehalose_C12H22O11 [cytoplasm] + H+_H [cytoplasm] <=> alpha,alpha-Trehalose_C12H22O11 [vacuole] + H+_H [vacuole]

2. D-Mannose vacuolar transport (r1423)
   D-Mannose_C6H12O6 [vacuole] <=> D-Mannose_C6H12O6 [cytoplasm]